Reaction: H2O + ITP <-> Diphosphate + IMP (SABIO-RK)

Homo sapiens: nucleoside-triphosphate diphosphatase (EC 3.6.1.9), ITPA (Q9BY32). Source: Cloning, expression, and characterization of a human inosine triphosphate pyrophosphatase encoded by the itpa gene (PMID 11278832).
  ITP + H2O => Diphosphate + IMP; tissue fetal brain; rate law Michaelis-Menten; recombinant; pH 8.5, 37 °C; concentration(unknown compound) 1.88e-05 mg/ml, kcat/Km(ITP) 1.14e+06 ± 2.7e+05 M^-1 s^-1, Vmax 0.02533 ± 0.00325 mol s^-1 g^-1, kcat 580 ± 75 s^-1, concentration(ITP) 5.6e-05 to 0.00125 M, Km(ITP) 0.00051 ± 0.0001 M
Methanocaldococcus jannaschii: nucleoside-triphosphate diphosphatase (EC 3.6.1.9), MJ0226 (Q57679). Source: Structure-based identification of a novel NTPase from Methanococcus jannaschii (PMID 10404228).
  ITP + H2O => IMP + Diphosphate; recombinant; pH 7.6, 80 °C; concentration(unknown compound) 0.0001558 M, kcat/Km(ITP) 5.998e+06 M^-1 s^-1, Km(ITP) 0.00015 M, kcat 911.7 s^-1